MNXR161978: Phospholipid: diacylglycerol acyltransferase (16:0/20:5(5Z,8Z,11Z,14Z,17Z)/16:0)

Reaction: 1,2-Diacyl-sn-glycerol(16:0/20:5(5Z,8Z,11Z,14Z,17Z)) (MNXM1091517) + Phosphatidylethanolamine(18:2(9Z,12Z)/16:0) (MNXM1093889) = 1-18:2(9Z,12Z)-2-lysophosphatidylethanolamine (MNXM1091656) + Triacylglycerol (16:0/20:5(5Z,8Z,11Z,14Z,17Z)/16:0) (MNXM1094180)
Not balanced or not checked.
Compounds:
- 1,2-Diacyl-sn-glycerol(16:0/20:5(5Z,8Z,11Z,14Z,17Z)) (MNXM1091517; biggM:12dgr160205n3)
- Phosphatidylethanolamine(18:2(9Z,12Z)/16:0) (MNXM1093889; biggM:pe182n6160)
- 1-18:2(9Z,12Z)-2-lysophosphatidylethanolamine (MNXM1091656; biggM:1agpe182)
- Triacylglycerol (16:0/20:5(5Z,8Z,11Z,14Z,17Z)/16:0) (MNXM1094180; biggM:tag160205n3160)

The same reaction in each source database:
- BiGG PLDAGAT_PALM_EPA_PALM_PE_16_c (Phospholipid: diacylglycerol acyltransferase (16:0/20:5(5Z,8Z,11Z,14Z,17Z)/16:0)): 1-18:2(9Z,12Z)-2-lysophosphatidylethanolamine + Triacylglycerol (16:0/20:5(5Z,8Z,11Z,14Z,17Z)/16:0) = 1,2-Diacyl-sn-glycerol(16:0/20:5(5Z,8Z,11Z,14Z,17Z)) + Phosphatidylethanolamine(18:2(9Z,12Z)/16:0)
